Pathway: glycolysis
Organism: Listeria monocytogenes serotype 4b (strain CLIP80459)

Class: Carbohydrate degradation

Sub-pathway: D-glyceraldehyde 3-phosphate and glycerone phosphate from D-glucose
Step 3 of 4: ATP-dependent 6-phosphofructokinase, gene pfkA (Lm4b_01582), UniProt C1KVL8, EC 2.7.1.11
  beta-D-fructose 6-phosphate + ATP = beta-D-fructose 1,6-bisphosphate + ADP + H(+) [RHEA:16109]
  Cofactors: Mg(2+)
  Regulation: Allosterically activated by ADP and other diphosphonucleosides, and allosterically inhibited by phosphoenolpyruvate.
  Location: Cytoplasm
  Function: Catalyzes the phosphorylation of D-fructose 6-phosphate to fructose 1,6-bisphosphate by ATP, the first committing step of glycolysis.
  Evidence for the pathway: by sequence model

Sub-pathway: pyruvate from D-glyceraldehyde 3-phosphate
Step 2 of 5: Phosphoglycerate kinase, gene pgk (Lm4b_02427), UniProt C1KY97, EC 2.7.2.3
  (2R)-3-phosphoglycerate + ATP = (2R)-3-phospho-glyceroyl phosphate + ADP [RHEA:14801]
  Location: Cytoplasm
  Evidence for the pathway: by sequence model
Step 3 of 5: 2,3-bisphosphoglycerate-dependent phosphoglycerate mutase, gene gpmA (Lm4b_02232), UniProt C1KXG0, EC 5.4.2.11
  (2R)-2-phosphoglycerate = (2R)-3-phosphoglycerate [RHEA:15901]
  Evidence for the pathway: by sequence model
Step 4 of 5: Enolase, gene eno (Lm4b_02424), UniProt C1KY94, EC 4.2.1.11
  (2R)-2-phosphoglycerate = phosphoenolpyruvate + H2O [RHEA:10164]
  Cofactors: Mg(2+)
  Location: Cytoplasm. Secreted. Cell surface
  Evidence for the pathway: by sequence model
